Organism: Mus musculus

Receptors in cell-cell communication lists:
Rora (Nuclear receptor ROR-alpha): listed by CellChatDB v2; Cholesterol signalling; non-protein signaling; PMID 12467577
Rorc (Nuclear receptor ROR-gamma): listed by CellChatDB v2; Cholesterol signalling; non-protein signaling

Ligand: Cholesterol (made or released through Lipa)